Curated chemical-gene interactions, Comparative Toxicogenomics Database
Organism: Rattus norvegicus

Effects on cell and tissue processes:
- the compound results in increased cellular metabolic process, in Myoblasts, Cell Line (PMID 31706004)

Compound: 4-AcO-DET (MeSH C000718573)
